Equation: UDP-3-O-[(3R)-3-hydroxytetradecanoyl]-N-acetyl-alpha-D-glucosamine + H2O = UDP-3-O-[(3R)-3-hydroxytetradecanoyl]-alpha-D-glucosamine + acetate
Left side:
- UDP-3-O-[(3R)-3-hydroxytetradecanoyl]-N-acetyl-alpha-D-glucosamine [UDP-3-O-[(3R)-3-hydroxytetradecanoyl]-N-acetylglucosamine(2−)]: CHEBI:61494; formula C31H51N3O19P2, charge -2; SMILES CCCCCCCCCCC[C@@H](O)CC(=O)O[C@H]1[C@H](O)[C@@H](CO)O[C@H](OP(=O)([O-])OP(=O)([O-])OC[C@H]2O[C@@H](n3ccc(=O)[nH]c3=O)[C@H](O)[C@@H]2O)[C@@H]1NC(C)=O
- H2O [water]: CHEBI:15377; formula H2O, charge 0; SMILES O
Right side:
- UDP-3-O-[(3R)-3-hydroxytetradecanoyl]-alpha-D-glucosamine [UDP-3-O-[(3R)-3-hydroxytetradecanoyl]-α-D-glucosamine(1−)]: CHEBI:71573; formula C29H50N3O18P2, charge -1; SMILES CCCCCCCCCCC[C@@H](O)CC(=O)O[C@@H]1[C@@H]([NH3+])[C@@H](OP(=O)([O-])OP(=O)([O-])OC[C@H]2O[C@@H](n3ccc(=O)[nH]c3=O)[C@H](O)[C@@H]2O)O[C@H](CO)[C@H]1O
- acetate: CHEBI:30089; formula C2H3O2, charge -1; SMILES CC(=O)[O-]
Reaction SMILES (left to right): CCCCCCCCCCC[C@@H](O)CC(=O)O[C@H]1[C@H](O)[C@@H](CO)O[C@H](OP(=O)([O-])OP(=O)([O-])OC[C@H]2O[C@@H](N3C=CC(=O)NC3=O)[C@H](O)[C@@H]2O)[C@@H]1NC(C)=O.[H]O[H]>>CCCCCCCCCCC[C@@H](O)CC(=O)O[C@@H]1[C@@H]([NH3+])[C@@H](OP(=O)([O-])OP(=O)([O-])OC[C@H]2O[C@@H](N3C=CC(=O)NC3=O)[C@H](O)[C@@H]2O)O[C@H](CO)[C@H]1O.CC(=O)[O-]
Status: approved, chemically balanced.
Specific form of: a UDP-3-O-[(3R)-3-hydroxyacyl]-N-acetyl-alpha-D-glucosamine + H2O = a UDP-3-O-[(3R)-3-hydroxyacyl]-alpha-D-glucosamine + acetate (RHEA:67816)

Literature: PMID:10026271, PMID:12819349, PMID:8824222, PMID:8530464, PMID:15705580

Enzyme classification: EC 3.5.1.108, UDP-3-O-acyl-N-acetylglucosamine deacetylase
Gene Ontology function: GO:0103117 UDP-3-O-acyl-N-acetylglucosamine deacetylase activity
Cross-references: EcoCyc UDPACYLGLCNACDEACETYL-RXN; MetaCyc UDPACYLGLCNACDEACETYL-RXN; KEGG R04587
Rhea entry RHEA:25209.
